Organism: Caenorhabditis elegans
Source: iPTMnet
Note: the organism is that of the substrates

Substrates (phosphorylation sites) (1):
- syp-4 (Synaptonemal complex protein 4): S269 (UniProt); PMID 28346135

Enzyme: plk-1
